Gluconeogenesis in Rhodococcus erythropolis (strain PR4 / NBRC 100887)

Class: Carbohydrate biosynthesis

Member: Phosphoenolpyruvate carboxykinase [GTP], gene pckG (RER_10900), UniProt C0ZRP8, EC 4.1.1.32
  oxaloacetate + GTP = phosphoenolpyruvate + GDP + CO2 [RHEA:10388]
  Cofactors: Mn(2+)
  Location: Cytoplasm
  Function: Catalyzes the conversion of oxaloacetate (OAA) to phosphoenolpyruvate (PEP), the rate-limiting step in the metabolic pathway that produces glucose from lactate and other precursors derived from the citric acid cycle.
  Evidence for the pathway: by sequence model
